Pathway: GMP biosynthesis via salvage pathway
Organism: Escherichia coli O45:K1 (strain S88 / ExPEC)

Class: Purine metabolism

Sub-pathway: GMP from guanine
Step 1 of 1: Xanthine-guanine phosphoribosyltransferase, gene gpt (ECS88_0273), UniProt B7MC88, EC 2.4.2.-, 2.4.2.22
  guanine + 5-phospho-alpha-D-ribose 1-diphosphate => GMP + diphosphate [RHEA:25424]
  xanthine + 5-phospho-alpha-D-ribose 1-diphosphate => XMP + diphosphate [RHEA:10800]
  hypoxanthine + 5-phospho-alpha-D-ribose 1-diphosphate => IMP + diphosphate [RHEA:17973]
  Cofactors: Mg(2+)
  Location: Cell inner membrane; Peripheral membrane protein
  Function: Purine salvage pathway enzyme that catalyzes the transfer of the ribosyl-5-phosphate group from 5-phospho-alpha-D-ribose 1-diphosphate (PRPP) to the N9 position of the 6-oxopurines guanine and xanthine to form the corresponding ribonucleotides GMP (guanosine 5'-monophosphate) and XMP (xanthosine 5'-monophosphate), with the release of PPi. To a lesser extent, also acts on hypoxanthine.
  Evidence for the pathway: by sequence model
